Proteasomal Pup-dependent pathway in Mycobacterium tuberculosis (strain CDC 1551 / Oshkosh)

Class: Protein degradation

Member: Pup deamidase/depupylase, gene dop (MT2172), UniProt P9WNU8, EC 3.4.-.-, 3.5.1.119
  [prokaryotic ubiquitin-like protein]-C-terminal-L-glutamine + H2O = [prokaryotic ubiquitin-like protein]-C-terminal-L-glutamate + NH4(+) [RHEA:47952]
  Cofactors: ATP
Member: Proteasome-associated ATPase, gene mpa (MT2175), UniProt P9WQN4
  Function: ATPase which is responsible for recognizing, binding, unfolding and translocation of pupylated proteins into the bacterial 20S proteasome core particle. May be essential for opening the gate of the 20S proteasome via an interaction with its C-terminus, thereby allowing substrate entry and access to the site of proteolysis. Thus, the C-termini of the proteasomal ATPase may function like a 'key in a lock' to induce gate opening and therefore regulate proteolysis.
  Evidence for the pathway: by sequence model
Member: Pup--protein ligase, gene pafA (MT2158), UniProt P9WNU6, EC 6.3.1.19
  ATP + [prokaryotic ubiquitin-like protein]-L-glutamate + [protein]-L-lysine = ADP + phosphate + N(6)-([prokaryotic ubiquitin-like protein]-gamma-L-glutamyl)-[protein]-L-lysine.
Member: Proteasome subunit alpha, gene prcA (MT2169), UniProt P9WHU0
  Regulation: The formation of the proteasomal ATPase ARC-20S proteasome complex, likely via the docking of the C-termini of ARC into the intersubunit pockets in the alpha-rings, may trigger opening of the gate for substrate entry. Interconversion between the open-gate and close-gate conformations leads to a dynamic regulation of the 20S proteasome proteolysis activity.
  Location: Cytoplasm
  Function: Component of the proteasome core, a large protease complex with broad specificity involved in protein degradation.
  Evidence for the pathway: by sequence model
Member: Proteasome subunit beta, gene prcB (MT2170), UniProt P9WHT8, EC 3.4.25.1
  Cleavage of peptide bonds with very broad specificity.
  Regulation: The formation of the proteasomal ATPase ARC-20S proteasome complex, likely via the docking of the C-termini of ARC into the intersubunit pockets in the alpha-rings, may trigger opening of the gate for substrate entry. Interconversion between the open-gate and close-gate conformations leads to a dynamic regulation of the 20S proteasome proteolysis activity.
  Location: Cytoplasm
  Evidence for the pathway: by sequence model
Member: Prokaryotic ubiquitin-like protein Pup, gene pup (MT2171), UniProt P9WHN4
  Function: Protein modifier that is covalently attached to lysine residues of substrate proteins, thereby targeting them for proteasomal degradation. The tagging system is termed pupylation. Among the identified substrates are the FabD, PanB and Mpa proteins (By similarity).
